# Cblb (Cbl proto-oncogene b)

Organism: Mus musculus
Source: UbiBrowser, known E3 ligase substrates

E3 family: RING

Substrates (6):
- Cblb (Cbl proto-oncogene b): PMID 22199232
- Grin2b (glutamate receptor, ionotropic, NMDA2B (epsilon 2)): Ubiquitination of GluN2B by Cbl-b decreased the synaptic transmission mediated by GluN2B-containing NMDARs; PMID 32606037
- Sh3kbp1 (SH3-domain kinase binding protein 1): PMID 22199232
- Syk (spleen tyrosine kinase): PMID 22199232
- Plcg1 (phospholipase C, gamma 1): PMID 22199232
- Irf4 (interferon regulatory factor 4): RASA3 promoted proteasome-mediated IRF4 protein degradation by facilitating interaction of IRF4 with E3-ubiquitin ligase Cbl-b; PMID 30446383
